Organism: Arabidopsis thaliana
Source: AraCyc PMN 17

Reactions in order:
1. (-)-epigallocatechin + 2 NADP+ => delphinidin + 2 NADPH + 3 H+ (EC 1.3.1.77)
   enzyme: anthocyanidin reductase, encoded by AT1G61720; evidence: PMID 12376625, 12532018
2. (-)-epiafzelechin + 2 NADP+ => 3 H+ + pelargonidin + 2 NADPH (EC 1.3.1.77)
   enzyme: pelargonidin reductase, encoded by AT1G61720; evidence: PMID 12376625, 12532018
3. (-)-epicatechin + 2 NADP+ => cyanidin + 2 NADPH + 3 H+ (EC 1.3.1.77)
   enzyme: anthocyanidin reductase, encoded by AT1G61720; evidence: PMID 12376625, 12532018

Genes (1): BAN

This is the pathway 2,3-cis-flavanols biosynthesis

Identifier: PWY-6035
Pathway class: Flavonol Biosynthesis; Metabolic Clusters
Linked pathways: pelargonidin -> anthocyanin biosynthesis; cyanidin -> anthocyanin biosynthesis
References: PMID 12532018, 16137727, 11130659, 12224601, 18645020, 14733505, 11448533

Summary:
Supporting evidence for this pathway in Arabidopsis thaliana col: The expected taxonomic range of the pathway includes Arabidopsis thaliana col, and, enzyme(s) that catalyzes one or more of the key reactions in this pathway were predicted in Arabidopsis thaliana col. Summary from MetaCyc: Flavonoids are highly diverse class of plant plant polyphenols (with about 9000 compounds have been identified so far [PMID 16137727] that impart much of the color and flavor of fruits and vegetables. They exhibit a wide range of biological functions in higher plants such as UV protection, flower coloration, and antimicrobial a activity [PMID 11130659]. They also exhibit antioxidant and anticancer properties [PMID 12224601] [PMID 18645020]. Flavan-3-ols, sometime referred to simply as flavanols, represent an important classs of flavonoids. They are the building blocks of condensed tannins, and exhibit numerous potentially benefical medicinal properties. They show antioxidant and free radical scavenging [PMID 14733505], anticarcinogenic [PMID 11448533] and cardioprotective properties. It has recently been shown that epicatechin present in dark chocolate has the potential to promote cardiovascular health in humans. The most common flavan-3-ols belong to one of two sterioisofoms - either (2R,3S)-flavan-3-ols (2,3-trans-flavan-3-ols) or (2R,3R)-flavan-3-ols (2,3-cis-flavan-3-ols).EC 1.3.1.77 converts anthocyanidins to their corresponding 2,3-cis-flavan-3-ols.
